Meiosis 1 (Mouse)
Organism: Mus musculus
Type: Gene Ontology causal activity model

Annotated activities:
- Pnma5 acts directly positively regulates (+) protein kinase activity (part of phosphatidylinositol 3-kinase/protein kinase B signal transduction (part of meiosis I (occurs in oocyte)); occurs in meiotic spindle (part of oocyte)); occurs in meiotic spindle (part of oocyte); part of meiosis I (occurs in oocyte) [direct assay, mutant phenotype: PMID 29228573]
- Pnma5 acts occurs in cell cortex (part of oocyte); part of meiosis I (occurs in oocyte) [direct assay, mutant phenotype: PMID 29228573]
- Gsk3b has protein serine/threonine kinase activity; occurs in meiotic spindle (part of oocyte); part of phosphatidylinositol 3-kinase/protein kinase B signal transduction (part of meiosis I (occurs in oocyte)) [direct assay, mutant phenotype: PMID 12805290, PMID 29228573]